RREB1 (ras responsive element binding protein 1)
Signalling relations curated in SPIKE. Organism: Homo sapiens.

Upstream: ATM regulates (effect not stated) RREB1 by phosphorylation [Matsuoka 2007, PMID 17525332]
Interacts with: EXOC5 (IP) [PMID 16713569]; LAMB1 (IP) [PMID 16713569]